ERG4, delta(24(24(1)))-sterol reductase (Saccharomyces cerevisiae S288c)
============================================================

Lipid-related gene in the LIPID MAPS Proteome Database (LMP006892). Gene ID 852872. UniProt P25340.

Synonyms: -
EC Number: 1.3.1.71
Catalytic Activity: Ergosterol + NADP(+) = ergosta- 5,7,22,24(24(1))-tetraen-3-beta-ol + NADPH.
Pathway: Steroid metabolism; ergosterol biosynthesis; ergosterol from zymosterol: step 5/5.
Similarity: Belongs to the ERG4/ERG24 family
Similarity: Belongs to the ERG4/ERG24 family. {ECO:0000305}.
Subcellular Location: Membrane; Multi-pass membrane protein.
KEGG pathways: Ergocalciferol biosynthesis; Metabolic pathways; Steroid biosynthesis
BioCyc pathways: ergosterol biosynthesis; ergosterol biosynthesis I; superpathway of ergosterol biosynthesis; superpathway of ergosterol biosynthesis I
Reactome pathways: Cholesterol biosynthesis; Metabolism; Metabolism of lipids and lipoproteins
GO function: delta24(24-1) sterol reductase activity (IDA)
GO process: ergosterol biosynthetic process (IMP)
GO component: endoplasmic reticulum (IDA); integral component of membrane (IEA)
Domains: Ergosterol biosynthesis ERG4/ERG24; Sterol reductase, conserved site